RHEA:42896: peptide chain release factor N(5)-glutamine methyltransferase

Enzyme classification: EC 2.1.1.297, peptide chain release factor N(5)-glutamine methyltransferase
Equation: L-glutaminyl-[peptide chain release factor] + S-adenosyl-L-methionine = N(5)-methyl-L-glutaminyl-[peptide chain release factor] + S-adenosyl-L-homocysteine + H(+)
Left side:
- L-glutaminyl-[peptide chain release factor]: GENERIC:10271; reactive part L-glutamine residue (CHEBI:30011)
- S-adenosyl-L-methionine [S-adenosyl-L-methionine zwitterion]: CHEBI:59789; formula C15H23N6O5S, charge 1; SMILES C[S+](CC[C@H]([NH3+])C(=O)[O-])C[C@H]1O[C@@H](n2cnc3c(N)ncnc32)[C@H](O)[C@@H]1O
Right side:
- N(5)-methyl-L-glutaminyl-[peptide chain release factor]: GENERIC:10272; reactive part N(5)-methyl-L-glutamine residue (CHEBI:61891)
- S-adenosyl-L-homocysteine [S-adenosyl-L-homocysteine zwitterion]: CHEBI:57856; formula C14H20N6O5S, charge 0; SMILES Nc1ncnc2c1ncn2[C@@H]1O[C@H](CSCC[C@H]([NH3+])C(=O)[O-])[C@@H](O)[C@H]1O
- H(+) [hydron]: CHEBI:15378; formula H, charge 1; SMILES [H+]
Reaction SMILES (left to right): *N[C@@H](CCC(N)=O)C(*)=O.C[S+](CC[C@H]([NH3+])C(=O)[O-])C[C@H]1O[C@@H](N2C=NC3=C2N=CN=C3N)[C@H](O)[C@@H]1O>>*N[C@@H](CCC(=O)NC)C(*)=O.NC1=NC=NC2=C1N=CN2[C@@H]1O[C@H](CSCC[C@H]([NH3+])C(=O)[O-])[C@@H](O)[C@H]1O.[H+]
Status: approved, chemically balanced.
Gene Ontology function: GO:0102559 peptide chain release factor N(5)-glutamine methyltransferase activity
Cross-references: EcoCyc RXN-14992; MetaCyc RXN-14992
Comment: Release factors are methylated on the Gln residue of a universally conserved tripeptide motif GGQ.
Specific form of: L-glutaminyl-[protein] + S-adenosyl-L-methionine = N(5)-methyl-L-glutaminyl-[protein] + S-adenosyl-L-homocysteine + H(+) (RHEA:57452)

Enzymes curated in Swiss-Prot (86 proteins, 84 organisms):
- Chlamydia trachomatis serovar L2 (strain ATCC VR-902B / DSM 19102 / 434/Bu): prmC, Release factor glutamine methyltransferase (B0B9D1; experimental; PMID:15629922)
- Escherichia coli (strain K12): prmC, Release factor glutamine methyltransferase (P0ACC1; experimental; PMID:11805295, PMID:11847124)
- Haloferax volcanii (strain ATCC 29605 / DSM 3757 / JCM 8879 / NBRC 14742 / NCIMB 2012 / VKM B-1768 / DS2) (Halobacterium volcanii): mtq2, Release factor glutamine methyltransferase Mtq2 (D4GW96; physiological direction left-to-right; experimental; PMID:30010922)
- Homo sapiens (Human): HEMK1, MTRF1L release factor glutamine methyltransferase (Q9Y5R4; experimental; PMID:35260756, PMID:18541145)
- Saccharomyces cerevisiae (strain ATCC 204508 / S288c) (Baker's yeast): MTQ1, Mitochondrial MRF1 N(5)-glutamine methyltransferase MTQ1 (P53944; experimental; PMID:16321977); MTQ2, eRF1 methyltransferase catalytic subunit MTQ2 (Q03920; experimental; PMID:15509572)
- Agrobacterium fabrum (strain C58 / ATCC 33970) (Agrobacterium tumefaciens (strain C58)): prmC, Release factor glutamine methyltransferase (A9CG70; by sequence model)
- Aliivibrio fischeri (strain ATCC 700601 / ES114) (Vibrio fischeri): prmC, Release factor glutamine methyltransferase (Q5E6T2; by sequence model)
- Aquifex aeolicus (strain VF5): prmC, Release factor glutamine methyltransferase (O66506; by sequence model)
- Archaeoglobus fulgidus (strain ATCC 49558 / DSM 4304 / JCM 9628 / NBRC 100126 / VC-16): mtq2, Release factor glutamine methyltransferase Mtq2 (O28490; physiological direction left-to-right; by similarity)
- Bacillus anthracis: prmC, Release factor glutamine methyltransferase (Q81JX2; by sequence model)
- Bacillus cereus (strain ATCC 14579 / DSM 31 / CCUG 7414 / JCM 2152 / NBRC 15305 / NCIMB 9373 / NCTC 2599 / NRRL B-3711): prmC, Release factor glutamine methyltransferase (Q814U1; by sequence model)
- Bacillus subtilis (strain 168): prmC, Release factor glutamine methyltransferase (P45873; by sequence model)
- Bacteroides thetaiotaomicron (strain ATCC 29148 / DSM 2079 / JCM 5827 / CCUG 10774 / NCTC 10582 / VPI-5482 / E50): prmC, Release factor glutamine methyltransferase (Q8A1D7; by sequence model)
- Bifidobacterium longum (strain NCC 2705): prmC, Release factor glutamine methyltransferase (Q8G3P4; by sequence model)
- Bordetella pertussis (strain Tohama I / ATCC BAA-589 / NCTC 13251): prmC, Release factor glutamine methyltransferase (Q7W022; by sequence model)
- Borreliella burgdorferi (strain ATCC 35210 / DSM 4680 / CIP 102532 / B31) (Borrelia burgdorferi): prmC, Release factor glutamine methyltransferase (O51215; by sequence model)
- Bradyrhizobium diazoefficiens (strain JCM 10833 / BCRC 13528 / IAM 13628 / NBRC 14792 / USDA 110): prmC, Release factor glutamine methyltransferase (Q89XT8; by sequence model)
- Buchnera aphidicola subsp. Acyrthosiphon pisum (strain APS) (Acyrthosiphon pisum symbiotic bacterium): prmC, Release factor glutamine methyltransferase (P57269; by sequence model)
- Buchnera aphidicola subsp. Baizongia pistaciae (strain Bp): prmC, Release factor glutamine methyltransferase (Q89AT0; by sequence model)
- Buchnera aphidicola subsp. Schizaphis graminum (strain Sg): prmC, Release factor glutamine methyltransferase (Q8K9W9; by sequence model)
- Burkholderia pseudomallei (strain K96243): prmC, Release factor glutamine methyltransferase (Q63QE9; by sequence model)
- Caulobacter vibrioides (strain ATCC 19089 / CIP 103742 / CB 15) (Caulobacter crescentus): prmC, Release factor glutamine methyltransferase (Q9A9T7; by sequence model)
- Cereibacter sphaeroides (strain ATCC 17023 / DSM 158 / JCM 6121 / CCUG 31486 / LMG 2827 / NBRC 12203 / NCIMB 8253 / ATH 2.4.1.) (Rhodobacter sphaeroides): prmC, Release factor glutamine methyltransferase (Q3J2B7; by sequence model)
- Chlamydia trachomatis serovar D (strain ATCC VR-885 / DSM 19411 / UW-3/Cx): prmC, Release factor glutamine methyltransferase (O84027; by sequence model)
- Chlorobaculum tepidum (strain ATCC 49652 / DSM 12025 / NBRC 103806 / TLS) (Chlorobium tepidum): prmC, Release factor glutamine methyltransferase (Q8KCD5; by sequence model)
- Chloroflexus aurantiacus (strain ATCC 29366 / DSM 635 / J-10-fl): prmC, Release factor glutamine methyltransferase (A9WBM9; by sequence model)
- Clostridium acetobutylicum (strain ATCC 824 / DSM 792 / JCM 1419 / IAM 19013 / LMG 5710 / NBRC 13948 / NRRL B-527 / VKM B-1787 / 2291 / W): prmC, Release factor glutamine methyltransferase (Q97F67; by sequence model)
- Clostridium botulinum (strain Hall / ATCC 3502 / NCTC 13319 / Type A): prmC, Release factor glutamine methyltransferase (A5HY34; by sequence model)
- Corynebacterium glutamicum (strain ATCC 13032 / DSM 20300 / JCM 1318 / BCRC 11384 / CCUG 27702 / LMG 3730 / NBRC 12168 / NCIMB 10025 / NRRL B-2784 / 534): prmC, Release factor glutamine methyltransferase (P0DJB1; by sequence model)
- Corynebacterium glutamicum (strain R): prmC, Release factor glutamine methyltransferase (A4QDG2; by sequence model)
- Coxiella burnetii (strain RSA 493 / Nine Mile phase I): prmC, Release factor glutamine methyltransferase (Q83AD8; by sequence model)
- Deinococcus radiodurans (strain ATCC 13939 / DSM 20539 / JCM 16871 / CCUG 27074 / LMG 4051 / NBRC 15346 / NCIMB 9279 / VKM B-1422 / R1): prmC, Release factor glutamine methyltransferase (Q9RXR2; by sequence model)
- Dictyoglomus turgidum (strain DSM 6724 / Z-1310): prmC, Release factor glutamine methyltransferase (B8E004; by sequence model)
- Enterococcus faecalis (strain ATCC 700802 / V583): prmC, Release factor glutamine methyltransferase (Q831F7; by sequence model)
- Flavobacterium psychrophilum (strain ATCC 49511 / DSM 21280 / CIP 103535 / JIP02/86): prmC, Release factor glutamine methyltransferase (A6H162; by sequence model)
- Francisella tularensis subsp. tularensis (strain SCHU S4 / Schu 4): prmC, Release factor glutamine methyltransferase (Q5NIA7; by sequence model)
- Fusobacterium nucleatum subsp. nucleatum (strain ATCC 25586 / DSM 15643 / BCRC 10681 / CIP 101130 / JCM 8532 / KCTC 2640 / LMG 13131 / VPI 4355): prmC, Release factor glutamine methyltransferase (Q8R619; by sequence model)
- Geobacter sulfurreducens (strain ATCC 51573 / DSM 12127 / PCA): prmC, Release factor glutamine methyltransferase (Q748B2; by sequence model)
- Gloeobacter violaceus (strain ATCC 29082 / PCC 7421): prmC, Release factor glutamine methyltransferase (Q7NJS7; by sequence model)
- Haemophilus influenzae (strain ATCC 51907 / DSM 11121 / KW20 / Rd): prmC, Release factor glutamine methyltransferase (P45253; by sequence model)
- Koribacter versatilis (strain Ellin345): prmC, Release factor glutamine methyltransferase (Q1II29; by sequence model)
- Lactococcus lactis subsp. lactis (strain IL1403) (Streptococcus lactis): prmC, Release factor glutamine methyltransferase (Q9CHX0; by sequence model)
- Leptospira interrogans serogroup Icterohaemorrhagiae serovar Lai (strain 56601): prmC, Release factor glutamine methyltransferase (Q8F987; by sequence model)
- Listeria monocytogenes serovar 1/2a (strain ATCC BAA-679 / EGD-e): prmC, Release factor glutamine methyltransferase (Q8Y4A9; by sequence model)
- Mesoplasma florum (strain ATCC 33453 / NBRC 100688 / NCTC 11704 / L1) (Acholeplasma florum): prmC, Release factor glutamine methyltransferase (Q6F0I4; by sequence model)
- Mesorhizobium japonicum (strain LMG 29417 / CECT 9101 / MAFF 303099) (Mesorhizobium loti (strain MAFF 303099)): prmC, Release factor glutamine methyltransferase (Q98G94; by sequence model)
- Methanocaldococcus jannaschii (strain ATCC 43067 / DSM 2661 / JAL-1 / JCM 10045 / NBRC 100440) (Methanococcus jannaschii): mtq2, Release factor glutamine methyltransferase Mtq2 (Q58338; physiological direction left-to-right; by similarity)
- Moorella thermoacetica (strain ATCC 39073 / JCM 9320): prmC, Release factor glutamine methyltransferase (Q2RFW1; by sequence model)
- Mus musculus (Mouse): Hemk1, MTRF1L release factor glutamine methyltransferase (Q921L7; by similarity)
- Mycobacterium leprae (strain TN): prmC, Release factor glutamine methyltransferase (P45832; by sequence model)
- Mycobacterium tuberculosis (strain ATCC 25618 / H37Rv): prmC, Release factor glutamine methyltransferase (P9WHV3; by sequence model)
- Mycobacterium tuberculosis (strain CDC 1551 / Oshkosh): prmC, Release factor glutamine methyltransferase (P9WHV2; by sequence model)
- Mycolicibacterium smegmatis (strain ATCC 700084 / mc(2)155) (Mycobacterium smegmatis): prmC, Release factor glutamine methyltransferase (A0R213; by sequence model)
- Mycoplasma mycoides subsp. mycoides SC (strain CCUG 32753 / NCTC 10114 / PG1): prmC, Release factor glutamine methyltransferase (Q6MU88; by sequence model)
- Neisseria gonorrhoeae (strain ATCC 700825 / FA 1090): prmC, Release factor glutamine methyltransferase (Q5F5B4; by sequence model)
- Nitratidesulfovibrio vulgaris (strain ATCC 29579 / DSM 644 / CCUG 34227 / NCIMB 8303 / VKM B-1760 / Hildenborough) (Desulfovibrio vulgaris): prmC, Release factor glutamine methyltransferase (Q727D9; by sequence model)
- Pasteurella multocida (strain Pm70): prmC, Release factor glutamine methyltransferase (Q9CN82; by sequence model)
- Prochlorococcus marinus (strain SARG / CCMP1375 / SS120): prmC, Release factor glutamine methyltransferase (Q7VDL7; by sequence model)
- Pseudomonas aeruginosa (strain ATCC 15692 / DSM 22644 / CIP 104116 / JCM 14847 / LMG 12228 / 1C / PRS 101 / PAO1): prmC, Release factor glutamine methyltransferase (Q9HVC8; by sequence model)
- Rhodopirellula baltica (strain DSM 10527 / NCIMB 13988 / SH1): prmC, Release factor glutamine methyltransferase (Q7ULT2; by sequence model)
- Rhodospirillum rubrum (strain ATCC 11170 / ATH 1.1.1 / DSM 467 / LMG 4362 / NCIMB 8255 / S1): prmC, Release factor glutamine methyltransferase (Q2RWE0; by sequence model)
- Rickettsia bellii (strain RML369-C): prmC/trmB, Bifunctional methyltransferase (Q1RH40)
- Rickettsia conorii (strain ATCC VR-613 / Malish 7): prmC/trmB, Bifunctional methyltransferase (Q92G13)
- Rickettsia felis (strain ATCC VR-1525 / URRWXCal2) (Rickettsia azadi): prmC/trmB, Bifunctional methyltransferase (Q4UJU4)
- Rickettsia prowazekii (strain Madrid E): prmC/trmB, Bifunctional methyltransferase (Q9ZCB3)
- Rickettsia typhi (strain ATCC VR-144 / Wilmington): prmC/trmB, Bifunctional methyltransferase (Q68VR6)
- Salinibacter ruber (strain DSM 13855 / M31): prmC, Release factor glutamine methyltransferase (Q2S0V8; by sequence model)
- Salmonella typhimurium (strain LT2 / SGSC1412 / ATCC 700720): prmC, Release factor glutamine methyltransferase (P40816; by sequence model)
- Schizosaccharomyces pombe (strain 972 / ATCC 24843) (Fission yeast): mtq1, Probable MRF1 mitochondrial N(5)-glutamine methyltransferase mtq1 (O14028; by similarity); mtq2, eRF1 methyltransferase catalytic subunit mtq2 (Q9UT94; by similarity)
- Shewanella oneidensis (strain ATCC 700550 / JCM 31522 / CIP 106686 / LMG 19005 / NCIMB 14063 / MR-1): prmC, Release factor glutamine methyltransferase (Q8EAR4; by sequence model)
- Shigella dysenteriae serotype 1 (strain Sd197): prmC, Release factor glutamine methyltransferase (Q32GZ5; by sequence model)
- Shigella flexneri: prmC, Release factor glutamine methyltransferase (P0ACC2; by sequence model)
- Staphylococcus aureus (strain NCTC 8325 / PS 47): prmC, Release factor glutamine methyltransferase (Q2FWE1; by sequence model)
- Streptococcus pneumoniae (strain ATCC BAA-255 / R6): prmC, Release factor glutamine methyltransferase (Q8DPZ3; by sequence model)
- Streptomyces coelicolor (strain ATCC BAA-471 / A3(2) / M145): prmC, Release factor glutamine methyltransferase (Q9K4E3; by sequence model)
- Synechocystis sp. (strain ATCC 27184 / PCC 6803 / Kazusa): prmC, Release factor glutamine methyltransferase (P74003; by sequence model)
- Thermodesulfovibrio yellowstonii (strain ATCC 51303 / DSM 11347 / YP87): prmC, Release factor glutamine methyltransferase (B5YIQ8; by sequence model)
- Thermosynechococcus vestitus (strain NIES-2133 / IAM M-273 / BP-1): prmC, Release factor glutamine methyltransferase (Q8DHV7; by sequence model)
- Thermotoga maritima (strain ATCC 43589 / DSM 3109 / JCM 10099 / NBRC 100826 / MSB8): prmC, Release factor glutamine methyltransferase (Q9WYV8)
- Vibrio cholerae serotype O1 (strain ATCC 39315 / El Tor Inaba N16961): prmC, Release factor glutamine methyltransferase (Q9KQ26; by sequence model)
- Xanthomonas campestris pv. campestris (strain ATCC 33913 / DSM 3586 / NCPPB 528 / LMG 568 / P 25): prmC, Release factor glutamine methyltransferase (Q8PC99; by sequence model)
- Xylella fastidiosa (strain 9a5c): prmC, Release factor glutamine methyltransferase (Q9PD67; by sequence model)
- Xylella fastidiosa (strain Temecula1 / ATCC 700964): prmC, Release factor glutamine methyltransferase (Q87DF7; by sequence model)
- Yersinia pestis: prmC, Release factor glutamine methyltransferase (Q7CIA2; by sequence model)

Literature: PMID:12741815, PMID:11847124, PMID:15223314, PMID:14651272
